Pathway figure: Changes in T cell exhaustion, including epigenetic regulation, transcription factors, and metabolic change
Paper: The multifaceted landscape of T cell exhaustion in organ transplantation: From molecular mechanisms (epigenetics, transcription, metabolism) to induction strategies. Yining Wang, et al. Genes Dis. 2026 Sep;13(5). PMC13224132, F1
Text mining of the figure suggests these Homo sapiens genes: CD4, CTLA4, CD36, CD28, GPX4, GAPDH, HIF1A, BACH2, TCF7, TOX, BATF, MAFF, ENTPD1, FAS, LAG3, RAMP1, IL10, TAM, ARG1

Caption: Overview of the changes in T cell exhaustion, including epigenetic regulation, transcription factors, and metabolic change. We reviewed the molecular phenotypic hallmarks of T cell exhaustion, focusing on the signaling pathways and downstream effects of key inhibitory receptors, including CTLA-4, PD-1, and Tim-3. The epigenetic reprogramming that occurs during exhaustion was delineated. We also highlighted the interplay among transcription factors such as TOX, NFAT, and MYB, and their roles in regulating cytokine production and cellular activation. Additionally, we examined the contributions of regulatory T cells (Tregs), macrophages, natural killer (NK) cells, and myeloid-derived suppressor cells (MDSCs) to the exhaustion process, and discussed the critical involvement of cytokines in this context. Finally, we reviewed the metabolic changes in T cell exhaustion, with more significant changes in metabolic pathways in glucose metabolism, lipid metabolism, and amino acid metabolism, which ultimately led to altered functions in T cells
